3,5-dibromo-p-anisic acid biosynthetic gene cluster from Planctomycetales bacterium 10988 (MIBiG BGC0002341)

Organism: Planctomycetales bacterium 10988 (NCBI taxon 2603660)
Biosynthetic class: other
Locus: CP043547.1, positions 6188011-6190061
Annotation: completeness unknown, quality questionable.

Compounds
- 3,5-dibromo-p-anisic acid: SMILES COC1=C(Br)C=C(C(=O)O)C=C1Br; database ids npatlas:NPA025876

Genes, in cluster order
- PBC10988_38600 (QGJ72144.1): Glucose-inhibited division protein A. predicted role: biosynthetic, additional; domains Trp_halogenase

References: PMID 31644258